Text mining of the figure suggests these Homo sapiens genes: TMEM54, PROKR1, NRG1, CXCL10, GPR4

Caption: Protein kinase A (PKA)/cyclic AMP (cAMP) signalling pathway in pathogenesis of C. neoformans. Adenylyl cyclase (Cac1) is activated by the Gα subunit (Gpa1) or HCO3− resulting in production of cAMP. cAMP then binds to regulatory subunits (Pkr1) of the PKA complex to release an active form of the catalytic subunit (Pka1), which phosphorylates downstream proteins including Nrg1. A GTPase-activating protein (Crg2) and phosphodiesterase (Pde1) negatively regulate Gpa1 and production of cAMP respectively. Gpr4, G-protein-coupled receptor; Can2, carbonic anhydrase; Aca1, adenylyl cyclase-associated protein; Gib2, Gβ subunit.
Paper: Signalling pathways in the pathogenesis of Cryptococcus. Lukasz Kozubowski, et al. Cell Microbiol. ;11(3):370-380. PMC3310389, F1
Pathway figure: Protein kinase A (PKA)/cyclic AMP (cAMP) signalling pathway in pathogenesis of C
